Defective ALG14 causes ALG14-CMS

Organism: Homo sapiens
Source: Reactome R-HSA-5633231

UDP-N-acetylglucosamine transferase subunit ALG14 homolog (ALG14) forms a complex with ALG13 protein and is required for the addition of the second N-acetylglucosamine (GlcNAc) to the lipid linked oligosaccharide (LLO) intermediate (GlcNAcDOLDP) (Gao et al. 2005). Defects in ALG14 can cause congenital myasthenic syndrome (ALG14-CMS), which is due to a defect in neuromuscular signal transmission (Cossins et al. 2013). The most commonly affected muscles include proximal limb muscles. Mutations causing ALG14-CMS include p.P65L and p.R104* (Cossins et al. 2013).
PMID: 23404334, 16100110

Part of: Diseases associated with N-glycosylation of proteins

Steps:

(1) Defective ALG14 does not transfer GlcNAc from UDP-GlcNAc to GlcNAcDOLP
Failed reaction: it does not take place, and no products form. Normal inputs: UDP-GlcNAc [cytosol] + GlcNAcDOLDP [cytoplasmic side of endoplasmic reticulum membrane]
Defective catalyst: ALG13:ALG14 mutants [endoplasmic reticulum membrane], lacking its normal N-acetylglucosaminyldiphosphodolichol N-acetylglucosaminyltransferase activity (EC 2.4.1.141)
UDP-N-acetylglucosamine transferase subunit ALG14 homolog (ALG14) forms a complex with ALG13 protein and is required for the addition of the second N-acetylglucosamine (GlcNAc) to the lipid linked oligosaccharide (LLO) intermediate (GlcNAcDOLDP) (Gao et al. 2005). Defects in ALG14 can cause congenital myasthenic syndrome (ALG14-CMS), which is due to a defect in neuromuscular signal transmission (Cossins et al. 2013). The most commonly affected muscles include proximal limb muscles. Mutations causing ALG14-CMS include p.P65L and p.R104* (Cossins et al. 2013).
Where:
  UDP-GlcNAc = UDP-N-acetyl-alpha-D-glucosamine(2-)
  GlcNAcDOLDP = N-acetyl-D-glucosaminyldiphosphodolichol
  ALG13:ALG14 mutants = complex of ALG14 mutants, ALG13(1-1137)
  ALG14 mutants = any of ALG14 P65L, ALG14 R104*
PMID: 23404334, 16100110

Genes (2): ALG13, ALG14